Target: TMEM14A
Organism: Homo sapiens
Identifier: Q9Y6G1
Protein name: Transmembrane protein 14A

Regulation collected from pathway and interaction resources:
hsa-miR-373-3p targets the mRNA of TMEM14A [miRecords; PMID 15685193]

Intercellular roles and location: intracellular, transmembrane